PTPN11+GRB2

Organism: Homo sapiens

Subunits
Tyrosine-protein phosphatase non-receptor type 11 (PTPN11, UniProt Q06124), EC 3.1.3.48. Acts downstream of various receptor and cytoplasmic protein tyrosine kinases to participate in the signal transduction from the cell surface to the nucleus. Dephosphorylates ROCK2 at Tyr-722 resulting in stimulatation of its RhoA binding activity.
Growth factor receptor-bound protein 2 (GRB2, UniProt P62993). Isoform GRB3-3 does not bind to phosphorylated epidermal growth factor receptor (EGFR) but inhibits EGF-induced transactivation of a RAS-responsive element. Isoform GRB3-3 acts as a dominant negative protein over GRB2 and by suppressing proliferative signals, may trigger active programmed cell death

Reactions it takes part in
Receptor+JAK => STAT + PTPN11+GRB2 + PI3K
PTPN11+GRB2 => SOS